Ethanol degradation in Pongo abelii (Sumatran orangutan) (Pongo pygmaeus abelii)

Class: Alcohol metabolism

Sub-pathway: acetate from ethanol
Step 2 of 2: Aldehyde dehydrogenase family 1 member B1, mitochondrial, gene ALDH1B1, UniProt Q5R6B5, EC 1.2.1.28, 1.2.1.3, 1.2.1.36, 1.7.1.-
  an aldehyde + NAD(+) + H2O => a carboxylate + NADH + 2 H(+) [RHEA:16185]
  acetaldehyde + NAD(+) + H2O => acetate + NADH + 2 H(+) [RHEA:25294]
  propanal + NAD(+) + H2O => propanoate + NADH + 2 H(+) [RHEA:67256]
  hexanal + NAD(+) + H2O => hexanoate + NADH + 2 H(+) [RHEA:67276]
  nonanal + NAD(+) + H2O => nonanoate + NADH + 2 H(+) [RHEA:69759]
  benzaldehyde + NAD(+) + H2O => benzoate + NADH + 2 H(+) [RHEA:11840]
  (E)-4-hydroxynon-2-enal + NAD(+) + H2O => (E)-4-hydroxynon-2-enoate + NADH + 2 H(+) [RHEA:67248]
  malonaldehyde + NAD(+) + H2O => 3-oxopropanoate + NADH + 2 H(+) [RHEA:67252]
  all-trans-retinal + NAD(+) + H2O = all-trans-retinoate + NADH + 2 H(+) [RHEA:42080]
  nitroglycerin + NADH => 1,2-dinitroglycerol + nitrite + NAD(+) [RHEA:80159]
  nitroglycerin + NADH => 1,3-dinitroglycerol + nitrite + NAD(+) [RHEA:80155]
  Location: Mitochondrion matrix
  Evidence for the pathway: by similarity
Step 2 of 2: Aldehyde dehydrogenase, mitochondrial, gene ALDH2, UniProt Q5RF00, EC 1.2.1.19, 1.2.1.24, 1.2.1.3, 1.2.1.36, 1.2.1.46, 1.7.1.-
  an aldehyde + NAD(+) + H2O => a carboxylate + NADH + 2 H(+) [RHEA:16185]
  acetaldehyde + NAD(+) + H2O => acetate + NADH + 2 H(+) [RHEA:25294]
  3,4-dihydroxyphenylacetaldehyde + NAD(+) + H2O => 3,4-dihydroxyphenylacetate + NADH + 2 H(+) [RHEA:69080]
  4-aminobutanal + NAD(+) + H2O => 4-aminobutanoate + NADH + 2 H(+) [RHEA:19105]
  formaldehyde + NAD(+) + H2O => formate + NADH + 2 H(+) [RHEA:16425]
  acrolein + NAD(+) + H2O => acrylate + NADH + 2 H(+) [RHEA:69084]
  (E)-4-hydroxynon-2-enal + NAD(+) + H2O => (E)-4-hydroxynon-2-enoate + NADH + 2 H(+) [RHEA:67248]
  all-trans-retinal + NAD(+) + H2O => all-trans-retinoate + NADH + 2 H(+) [RHEA:42080]
  succinate semialdehyde + NAD(+) + H2O => succinate + NADH + 2 H(+) [RHEA:13217]
  propanal + NAD(+) + H2O => propanoate + NADH + 2 H(+) [RHEA:67256]
  malonaldehyde + NAD(+) + H2O => 3-oxopropanoate + NADH + 2 H(+) [RHEA:67252]
  (2E)-but-2-enal + NAD(+) + H2O => (2E)-2-butenoate + NADH + 2 H(+) [RHEA:87183]
  nitroglycerin + NADH => 1,2-dinitroglycerol + nitrite + NAD(+) [RHEA:80159]
  nitroglycerin + NADH => 1,3-dinitroglycerol + nitrite + NAD(+) [RHEA:80155]
  Location: Mitochondrion
  Evidence for the pathway: by similarity
